Pathway figure: PI3K Inhibition in the Treatment of Breast Cancer, Alone or Combined With Immune Checkpoint Inhibitors
Paper: The Role of PI3K Inhibition in the Treatment of Breast Cancer, Alone or Combined With Immune Checkpoint Inhibitors. Zhizhu Zhang, et al. Front Mol Biosci. 2021;8:648663. PMC8139556, F1
Candidate Homo sapiens genes, from OCR of the figure and alias matching: PTEN, INPP4B, PDK1, MTOR
Candidate Mus musculus genes, from OCR of the figure and alias matching: Pten, Inpp4b, Pdk1, Mtor

Caption: The overview of PI3K pathway. Binding of growth factor activates the tyrosine kinase receptor, which promotes the transformation of PIP2 to PIP3 by PI3K. This leads to a downstream signaling cascade that upregulates events associated with cell growth and proliferation.
